Pathway: L-threonine biosynthesis
Organism: Streptococcus thermophilus (strain ATCC BAA-250 / LMG 18311)

Class: Amino-acid biosynthesis

Sub-pathway: L-threonine from L-aspartate
Step 4 of 5: Homoserine kinase, gene thrB (stu0470), UniProt Q5M5K5, EC 2.7.1.39
  L-homoserine + ATP = O-phospho-L-homoserine + ADP + H(+) [RHEA:13985]
  Location: Cytoplasm
  Function: Catalyzes the ATP-dependent phosphorylation of L-homoserine to L-homoserine phosphate.
  Evidence for the pathway: by sequence model
